Reaction: (S)-coclaurine + (R)-N-methylcoclaurine + [Reduced NADPH---hemoprotein reductase] + O2 = [Oxidized NADPH---hemoprotein reductase] + 2'-norberbamunine + 2 H2O
Not balanced or not checked.

The same reaction in each source database:
- KEGG: (S)-Coclaurine + (R)-N-Methylcoclaurine + [Reduced NADPH---hemoprotein reductase] + Oxygen <=> 2'-Norberbamunine + [Oxidized NADPH---hemoprotein reductase] + 2 H2O

Names: (S)-coclaurine,[reduced NADPH---hemoprotein reductase]:oxygen oxidoreductase (C-O phenol-coupling); berbamunine synthase
EC numbers: 1.14.19.66 (berbamunine synthase)
Source identifiers: KEGG R05210
MetaNetX MNXR149170
